MNXR163291: Zeta-carotene desaturase

Reaction: 9,9-dicis-zeta-Carotene (MNXM1092808) + 2 Plastoquinone (MNXM145596) = 7,7',9,9'-tetra-cis-lycopene (MNXM1094326) + 2 Plastoquinol (MNXM145595)
Not balanced or not checked.
Compounds:
- 9,9-dicis-zeta-Carotene (MNXM1092808; biggM:dczcaro)
- Plastoquinone (MNXM145596; biggM:pq)
- 7,7',9,9'-tetra-cis-lycopene (MNXM1094326; chebi:62466), C40H56, charge 0, SMILES CC(C)=CCC/C(C)=C/C=C\C(C)=C/C=C/C(C)=C/C=C/C=C(C)/C=C/C=C(C)\C=C/C=C(\C)CCC=C(C)C
- Plastoquinol (MNXM145595; biggM:pqh2)

The same reaction in each source database:
- BiGG ZCARDS_h (Zeta-carotene desaturase): 2 Plastoquinol + 7,9,7,9-tetracis-Lycopene = 2 Plastoquinone + 9,9-dicis-zeta-Carotene
